# ChaK subfamily
Class: enzyme

Members:
TRPM6: TRPM6 (transient receptor potential cation channel subfamily M member 6)
TRPM7: TRPM7 (transient receptor potential cation channel subfamily M member 7)